Distal-less homeobox
Organism: Homo sapiens
Source: UniProt family, family

Members (7):
1. BSX, DLX1, DLX2, DLX3, DLX4, DLX5, DLX6